Pathway figure: The proposed brassinolide biosynthetic pathway and the quantification of endogenous sterols and BRs from bri1-4 (a null allele), bri1-5 (a weaker allele), and wild type (Ws-2)
Paper: Brassinosteroid-Insensitive Dwarf Mutants of Arabidopsis Accumulate Brassinosteroids. Takahiro Noguchi, et al. Plant Physiol. 1999 Nov;121(3):743-752. PMC59436, F3
Possible Homo sapiens genes, matched automatically to the figure's text: MITF

Caption: The proposed brassinolide biosynthetic pathway and the quantification of endogenous sterols and BRs from bri1-4 (a null allele), bri1-5 (a weaker allele), and wild type (Ws-2). Values in top, middle, and bottom represent endogenous levels (per gram fresh weight) in bri1-4, bri1-5, and the wild type, respectively. Most of the data for the wild type have been already published (). Data quantifying teasterone were not available in our previous study because of low recovery. In this study, we repeated the analysis using the same plant materials. Endogenous teasterone was not detected, while recovery of the internal standard ([2H6]teasterone) was very good.
